MNXR167029: reaction in the MetaNetX namespace

Reaction: PMF (MNXM01) [side 1] + doxorubicin (MNXM735003) [side 2] = PMF (MNXM01) [side 2] + doxorubicin (MNXM735003) [side 1]
Mass and charge balanced. Transport between compartments.
Compounds:
- PMF (MNXM01; mnx:PMF), H, charge 1, SMILES [H+]
- doxorubicin (MNXM735003; chebi:64816), C27H30NO11, charge 1, SMILES COC1=C2C(=O)C3=C(O)C4=C(C[C@@](O)(C(=O)CO)C[C@@H]4O[C@H]4C[C@H]([NH3+])[C@H](O)[C@H](C)O4)C(O)=C3C(=O)C2=CC=C1

The same reaction in each source database:
- Rhea 35075: doxorubicin(in) + H(+)(out) = doxorubicin(out) + H(+)(in)
